CCDC6 (Homo sapiens): relations recorded in PhosphoSitePlus

CCDC6 has its phosphorylation controlled by ATM [PMID 17420723, 23108047, 24059746]; CDK2 [PMID 14712216, 15302935, 15570572, 16674116, 16964243, 17081983 and 64 more]; CHEK1 [PMID 14712216, 15302935, 15570572, 16674116, 16964243, 17081983 and 65 more].